A compound

[Properties]
- Formula: C28H31N2O3. Cl
- Exact mass: 478.2023
- Mol weight: 479.01

This compound is Rhodamine 6G.
KEGG compound C11177

[Cross-references]
- CAS: 989-38-8
- PubChem: 13358
- NIKKAJI: J252.839H
